OR10J3 (Homo sapiens): relations recorded in Comparative Toxicogenomics Database
Pathway Commons computed the links between genes from records about chemicals. Many just mean that two genes share a chemical or a treatment in the cited papers.

OR10J3 is affected by CGP 52608 [PMID 28238834]; Glyphosate [PMID 31874349]; Resveratrol [PMID 23557933]; benzo[a]pyrene [PMID 27901495]; sodium arsenite [PMID 29319823]; valproic acid [PMID 29154799].
OR10J3 is in a complex with RORA.